RHEA:22884: methionine--glyoxylate transaminase

Enzyme classification: EC 2.6.1.73, methionine--glyoxylate transaminase
Equation: glyoxylate + L-methionine = 4-methylsulfanyl-2-oxobutanoate + glycine
Left side:
- glyoxylate: CHEBI:36655; formula C2HO3, charge -1; SMILES O=CC(=O)[O-]
- L-methionine [L-methionine zwitterion]: CHEBI:57844; formula C5H11NO2S, charge 0; SMILES CSCC[C@H]([NH3+])C(=O)[O-]
Right side:
- 4-methylsulfanyl-2-oxobutanoate [4-methylthio-2-oxobutanoate]: CHEBI:16723; formula C5H7O3S, charge -1; SMILES CSCCC(=O)C(=O)[O-]
- glycine [glycine zwitterion]: CHEBI:57305; formula C2H5NO2, charge 0; SMILES [NH3+]CC(=O)[O-]
Reaction SMILES (left to right): [H]C(=O)C(=O)[O-].CSCC[C@H]([NH3+])C(=O)[O-]>>CSCCC(=O)C(=O)[O-].[NH3+]CC(=O)[O-]
Status: approved, chemically balanced.
Gene Ontology function: GO:0050094 L-methionine:glyoxylate transaminase activity
Cross-references: MetaCyc METHIONINE--GLYOXYLATE-TRANSAMINASE-RXN; KEGG R00652
Comment: Published in: Glover, J.R., Chapple, C.C.S., Rothwell, S., Tober, I. and Ellis, B.E. Allylglucosinolate biosynthesis in Brassica carinata. Phytochemistry 27 (1988) 1345–1348.
Specific form of: a 2-oxocarboxylate + L-methionine = 4-methylsulfanyl-2-oxobutanoate + an L-alpha-amino acid (RHEA:31763); an L-alpha-amino acid + glyoxylate = a 2-oxocarboxylate + glycine (RHEA:81619)

Enzymes curated in Swiss-Prot (4 proteins, 4 organisms):
- Homo sapiens (Human): AADAT, Kynurenine/alpha-aminoadipate aminotransferase, mitochondrial (Q8N5Z0; experimental; PMID:18620547)
- Bos taurus (Bovine): AADAT, Kynurenine/alpha-aminoadipate aminotransferase, mitochondrial (Q5E9N4; by similarity)
- Mus musculus (Mouse): Aadat, Kynurenine/alpha-aminoadipate aminotransferase, mitochondrial (Q9WVM8; by similarity)
- Rattus norvegicus (Rat): Aadat, Kynurenine/alpha-aminoadipate aminotransferase, mitochondrial (Q64602; by similarity)

Literature: PMID:38593075, PMID:18620547
